Organism: Pseudomonas aeruginosa PAO1
Location: Unknown
Specific function: transferase activity, peptidoglycan L,D-transpeptidase activity, cysteine-type peptidase activity

Protein: hypothetical protein (PA3756); also called yafK